MNXR203470: reaction in the MetaNetX namespace

Reaction: UDP + mogroside IVX + H(+) = UDP-alpha-D-glucose + mogroside IIIX
Mass and charge balanced.
Compounds:
- UDP (MNXM1102128; chebi:58223), C9H11N2O12P2, charge -3, SMILES O=C1C=CN([C@@H]2O[C@H](COP(=O)([O-])OP(=O)([O-])[O-])[C@@H](O)[C@H]2O)C(=O)N1
- mogroside IVX (MNXM1411954; chebi:232053), C54H92O24, charge 0, SMILES C[C@H](CC[C@@H](O[C@@H]1O[C@H](CO[C@@H]2O[C@H](CO)[C@@H](O)[C@H](O)[C@H]2O)[C@@H](O)[C@H](O)[C@H]1O)C(C)(C)O)[C@H]1CC[C@@]2(C)[C@@H]3CC=C4[C@@H](CC[C@H](O[C@@H]5O[C@H](CO)[C@@H](O)[C@H](O)[C@H]5O[C@@H]5O[C@H](CO)[C@@H](O)[C@H](O)[C@H]5O)C4(C)C)[C@]3(C)[C@H](O)C[C@]12C
- H(+) (MNXM1; mnx:PROTON), H, charge 1, SMILES [H+]
- UDP-alpha-D-glucose (MNXM1364019; chebi:58885), C15H22N2O17P2, charge -2, SMILES O=C1C=CN([C@@H]2O[C@H](COP(=O)([O-])OP(=O)([O-])O[C@H]3O[C@H](CO)[C@@H](O)[C@H](O)[C@H]3O)[C@@H](O)[C@H]2O)C(=O)N1
- mogroside IIIX (MNXM1410708; chebi:229952), C48H82O19, charge 0, SMILES C[C@H](CC[C@@H](O[C@@H]1O[C@H](CO[C@@H]2O[C@H](CO)[C@@H](O)[C@H](O)[C@H]2O)[C@@H](O)[C@H](O)[C@H]1O)C(C)(C)O)[C@H]1CC[C@@]2(C)[C@@H]3CC=C4[C@@H](CC[C@H](O[C@@H]5O[C@H](CO)[C@@H](O)[C@H](O)[C@H]5O)C4(C)C)[C@]3(C)[C@H](O)C[C@]12C

The same reaction in each source database:
- Rhea 81951: mogroside IIIX + UDP-alpha-D-glucose = mogroside IVX + UDP + H(+)
